Causal activity model. Organism: Homo sapiens.

1. neuropeptide activity, enabled by NPFF [PMID 11024015]
   input: NPFFR1 [PMID 11024015]
   occurs in: extracellular region [GO_REF:0000033]
   part of: neuropeptide signaling pathway [PMID 11024015]
   directly positively regulates (+) step 2 (NPFFR1 neuropeptide receptor activity) [PMID 11024015]

2. neuropeptide receptor activity, enabled by NPFFR1 [PMID 11024015]
   input: GNAQ [PMID 11024015]
   occurs in: plasma membrane [PMID 11024015]
   part of: neuropeptide signaling pathway [PMID 11024015]
   directly positively regulates (+) step 3 (GNAQ G protein activity) [PMID 11024015]

3. G protein activity, enabled by GNAQ [PMID 11024015]
   occurs in: cytoplasm [GO_REF:0000033]
   part of: neuropeptide signaling pathway [PMID 11024015]

Gene products: GNAQ, NPFF, NPFFR1

Model: GPCR NPFFR1 activation by neuropeptide NPFF. (Human)